contactin associated protein-like 2
KEGG ortholog K07380
Symbol: CNTNAP2

Pathways:
- Cell adhesion molecules (map04514)
- IgSF CAM signaling (map04517)

Diseases:
- Pitt-Hopkins syndrome (H00756)
- Autism (H02111)

Functional classification:
- KEGG Orthology (KO) > Brite Hierarchies > Protein families: signaling and cellular processes > Domain-containing proteins not elsewhere classified
- Domain-containing proteins not elsewhere classified > Laminin domain-containing proteins > Laminin G domain-containing proteins

Genes in model organisms:
- Homo sapiens (human): CNTNAP2
- Mus musculus (house mouse): Cntnap2
- Drosophila melanogaster (fruit fly): Nrx-IV
- Rattus norvegicus (rat): Cntnap2
- Danio rerio (zebrafish): cntnap2a, cntnap2b

References:
- Poliak S et al. Caspr2, a new member of the neurexin superfamily, is localized at the juxtaparanodes of myelinated axons and associates with K+ channels. Neuron 24:1037-47 (1999) doi:10.1016/s0896-6273(00)81049-1
